4,5-9,10-diseco-3-hydroxy-5,9,17-trioxoandrosta-1(10),2-diene-4-oate hydrolase
Rhea reaction RHEA:32035

Enzyme classification: EC 3.7.1.17, 4,5-9,10-diseco-3-hydroxy-5,9,17-trioxoandrosta-1(10),2-diene-4-oate hydrolase
Equation: (1E,2Z)-3-hydroxy-5,9,17-trioxo-4,5:9,10-disecoandrosta-1(10),2-dien-4-oate + H2O = 3-[(3aS,4S,7aS)-7a-methyl-1,5-dioxo-octahydro-1H-inden-4-yl]propanoate + (2Z,4Z)-2-hydroxyhexa-2,4-dienoate + H(+)
Left side:
- (1E,2Z)-3-hydroxy-5,9,17-trioxo-4,5:9,10-disecoandrosta-1(10),2-dien-4-oate: CHEBI:63690; formula C19H23O6, charge -1; SMILES C/C(=C\C=C(/O)C(=O)[O-])C(=O)CC[C@@H]1C(=O)CC[C@]2(C)C(=O)CC[C@@H]12
- H2O [water]: CHEBI:15377; formula H2O, charge 0; SMILES O
Right side:
- 3-[(3aS,4S,7aS)-7a-methyl-1,5-dioxo-octahydro-1H-inden-4-yl]propanoate [9,17-dioxo-1,2,3,4,10,19-hexanorandrostan-5-oate]: CHEBI:63692; formula C13H17O4, charge -1; SMILES C[C@]12CCC(=O)[C@@H](CCC(=O)[O-])[C@@H]1CCC2=O
- (2Z,4Z)-2-hydroxyhexa-2,4-dienoate: CHEBI:63693; formula C6H7O3, charge -1; SMILES C/C=C\C=C(/O)C(=O)[O-]
- H(+) [hydron]: CHEBI:15378; formula H, charge 1; SMILES [H+]
Reaction SMILES (left to right): [H][C@@]12CCC(=O)[C@@]1(C)CCC(=O)[C@@]2([H])CCC(=O)/C(C)=C/C=C(\O)C(=O)[O-].[H]O[H]>>[H][C@@]12CCC(=O)[C@@]1(C)CCC(=O)[C@@]2([H])CCC(=O)[O-].C/C=C\C=C(/O)C(=O)[O-].[H+]
Status: approved, chemically balanced.
Gene Ontology function: GO:0102296 4,5-9,10-diseco-3-hydroxy-5,9,17-trioxoandrosta-1(10),2-diene-4-oate hydrolase activity
Cross-references: MetaCyc RXN-12718; KEGG R09883

Enzymes curated in Swiss-Prot (3 proteins, 3 organisms):
- Mycobacterium tuberculosis (strain ATCC 25618 / H37Rv): hsaD, 4,5:9,10-diseco-3-hydroxy-5,9,17-trioxoandrosta-1(10),2-diene-4-oate hydrolase (P9WNH5; experimental; PMID:19875455)
- Mycobacterium tuberculosis (strain CDC 1551 / Oshkosh): hsaD, 4,5:9,10-diseco-3-hydroxy-5,9,17-trioxoandrosta-1(10),2-diene-4-oate hydrolase (P9WNH4)
- Rhodococcus jostii (strain RHA1): hsaD, 4,5:9,10-diseco-3-hydroxy-5,9,17-trioxoandrosta-1(10),2-diene-4-oate hydrolase (Q9KWQ6)

Literature: PMID:16151114, PMID:19875455, PMID:17264217, PMID:18097091
